Text mining of the figure suggests these Homo sapiens genes: APAF1, BAK1, BCL2, BAX

Caption: ER stress-mediated apoptosis. ER and mitochondria may directly initiate signaling pathways for the activation of the caspase cascade that results in apoptotic cell death. Members of all classes of the Bcl-2 family of proteins localize not only to the outer mitochondrial membrane, but also to the ER membrane. The anti-apoptotic Bcl-2 members of family proteins may inhibit activation of pro-apoptotic Bcl-2 proteins such as Bax/Bak. Under ER stress conditions active BH3 domain-only proteins trigger the oligomerization of pro-apoptotic proteins like Bax and Bak, creation of Bax/Bak pores within mitochondrial outer membrane, and subsequently its permeabilization. As a consequence, cytochrome c is released into the cell cytosol where it binds to Apaf-1 and procaspase-9 and forms an apoptosome complex. This triggers the activation of the caspase cascade, which finally may elicit mitochondria-mediated apoptosis. On the other hand, prolonged ER stress can trigger caspase-12-mediated apoptosis. Caspase-12, associated with the cytoplasmic face of the ER membrane, is activated under chronic ER stress in response to calcium leakage from the ER lumen. This leads to rapid activation of the calcium-calpain-caspase-12-caspase-3 cascade and, as a result, ER stress induced apoptotic cell death ensues.
Paper: The Role of the PERK/eIF2α/ATF4/CHOP Signaling Pathway in Tumor Progression During Endoplasmic Reticulum Stress. W. Rozpędek, et al. Curr Mol Med. ;16(6):533-544. PMC5008685, Fig. (3)
Pathway figure: ER stress-mediated apoptosis
